Target: AK5
Organism: Homo sapiens
Identifier: Q9Y6K8
Protein name: Adenylate kinase isoenzyme 5

Regulation collected from pathway and interaction resources:
1. CREB1 (Cyclic AMP-responsive element-binding protein 1) activates AK5 [SPIKE; PMID 20864035]
2. AR (Androgen receptor) regulates transcription of AK5 [HTRIdb; PMID 20610535]
3. FOXP3 (Forkhead box protein P3) regulates transcription of AK5 [HTRIdb; PMID 20554955]
4. Binding partners, no direction known: CPNE6 [HPRD, SPIKE; PMID 16169070]; RNF114 [HPRD, SPIKE; PMID 16169070]; STRN4 [HPRD, SPIKE; PMID 16169070]; TRIM46 [HPRD, SPIKE; PMID 16169070]; UGDH [HPRD, SPIKE; PMID 16169070]

Intercellular roles and location: intracellular